4-phenylbutyric acid (part 2 of 2)
Mus musculus, Comparative Toxicogenomics Database, MeSH C075773

- 4-phenylbutyric acid inhibits the reaction [3-acetyldeoxynivalenol results in increased expression of IFNG mRNA] (PMID 35413383)
- 4-phenylbutyric acid results in decreased expression of and results in decreased secretion of IFNG protein (PMID 35413383)
- 4-phenylbutyric acid inhibits the reaction [3-acetyldeoxynivalenol results in increased expression of and results in increased secretion of IL10 protein] (PMID 35413383)
- 4-phenylbutyric acid inhibits the reaction [3-acetyldeoxynivalenol results in increased expression of IL10 mRNA] (PMID 35413383)
- 4-phenylbutyric acid inhibits the reaction [3-acetyldeoxynivalenol results in increased expression of and results in increased secretion of IL17A protein] (PMID 35413383)
- 4-phenylbutyric acid inhibits the reaction [3-acetyldeoxynivalenol results in increased expression of IL17A mRNA] (PMID 35413383)
- 4-phenylbutyric acid inhibits the reaction [Cadmium Chloride results in increased expression of IL18 mRNA] (PMID 30796460)
- 4-phenylbutyric acid inhibits the reaction [3-acetyldeoxynivalenol results in increased expression of and results in increased secretion of IL1A protein] (PMID 35413383)
- 4-phenylbutyric acid inhibits the reaction [3-acetyldeoxynivalenol results in increased expression of IL1A mRNA] (PMID 35413383)
- 4-phenylbutyric acid inhibits the reaction [3-acetyldeoxynivalenol results in increased expression of and results in increased secretion of IL1B protein] (PMID 35413383)
- 4-phenylbutyric acid inhibits the reaction [3-acetyldeoxynivalenol results in increased expression of IL1B mRNA] (PMID 35413383)
- 4-phenylbutyric acid inhibits the reaction [Cadmium Chloride results in increased cleavage of IL1B protein] (PMID 30796460)
- 4-phenylbutyric acid inhibits the reaction [Cadmium Chloride results in increased expression of IL1B mRNA] (PMID 30796460)
- 4-phenylbutyric acid inhibits the reaction [Lipopolysaccharides results in increased expression of IL1B protein] (PMID 28245985)
- 4-phenylbutyric acid inhibits the reaction [mono-(2-ethylhexyl)phthalate results in increased expression of IL1B protein] (PMID 37692514)
- 4-phenylbutyric acid inhibits the reaction [3-acetyldeoxynivalenol results in increased expression of and results in increased secretion of IL6 protein] (PMID 35413383)
- 4-phenylbutyric acid inhibits the reaction [3-acetyldeoxynivalenol results in increased expression of IL6 mRNA] (PMID 35413383)
- 4-phenylbutyric acid inhibits the reaction [Lipopolysaccharides results in increased expression of IL6 protein] (PMID 28245985)
- 4-phenylbutyric acid inhibits the reaction [SR 1078 results in increased expression of IL6 protein] (PMID 28698385)
- 4-phenylbutyric acid inhibits the reaction [titanium dioxide results in increased phosphorylation of IRS1 protein] (PMID 31298478)
- 4-phenylbutyric acid affects the reaction [LEPR gene mutant form affects the splicing of XBP1 mRNA] (PMID 23274897)
- 4-phenylbutyric acid inhibits the reaction [LEPR gene mutant form results in decreased expression of MAFA mRNA] (PMID 23274897)
- 4-phenylbutyric acid inhibits the reaction [LEPR gene mutant form results in decreased expression of NKX6-1 mRNA] (PMID 23274897)
- 4-phenylbutyric acid inhibits the reaction [LEPR gene mutant form results in decreased expression of PCX mRNA] (PMID 23274897)
- 4-phenylbutyric acid inhibits the reaction [LEPR gene mutant form results in decreased expression of PDX1 mRNA] (PMID 23274897)
- 4-phenylbutyric acid inhibits the reaction [dibromoacetonitrile results in increased expression of and results in increased localization of MAP1LC3B protein] (PMID 38065397)
- 4-phenylbutyric acid inhibits the reaction [Dibutyl Phthalate results in increased cleavage of MAP1LC3B protein] (PMID 26804720)
- 4-phenylbutyric acid inhibits the reaction [3-acetyldeoxynivalenol results in increased expression of MAPK8 mRNA] (PMID 35413383)
- 4-phenylbutyric acid inhibits the reaction [Cadmium Chloride results in increased phosphorylation of MAPK8 protein] (PMID 38242296)
- 4-phenylbutyric acid inhibits the reaction [Ficusin results in decreased expression of MFN2 protein] (PMID 39299507)
- 4-phenylbutyric acid inhibits the reaction [3-acetyldeoxynivalenol results in increased secretion of MPO protein] (PMID 35413383)
- 4-phenylbutyric acid inhibits the reaction [Lipopolysaccharides results in increased phosphorylation of NFKBIA protein] (PMID 28245985)
- 4-phenylbutyric acid inhibits the reaction [Cadmium Chloride results in increased expression of NLRP3 mRNA] (PMID 30796460)
- 4-phenylbutyric acid inhibits the reaction [Cadmium Chloride results in increased expression of NLRP3 protein] (PMID 30796460)
- 4-phenylbutyric acid inhibits the reaction [mono-(2-ethylhexyl)phthalate results in increased expression of NLRP3 protein] (PMID 37692514)
- 4-phenylbutyric acid inhibits the reaction [Busulfan results in decreased expression of OCLN protein] (PMID 35533795)
- 4-phenylbutyric acid inhibits the reaction [Ficusin results in decreased expression of OPA1 protein] (PMID 39299507)
- 4-phenylbutyric acid inhibits the reaction [Glucosamine results in increased expression of OSTN mRNA] (PMID 30602124)
- 4-phenylbutyric acid inhibits the reaction [mono-(2-ethylhexyl)phthalate results in increased expression of PARK protein] (PMID 37692514)
- 4-phenylbutyric acid inhibits the reaction [Rotenone results in increased expression of PARK7 protein] (PMID 17459145)
- 4-phenylbutyric acid inhibits the reaction [Bilirubin results in increased expression of PARP1 protein modified form] (PMID 27578021)
- 4-phenylbutyric acid inhibits the reaction [Tunicamycin results in increased expression of PARP1 protein modified form] (PMID 32407927)
- 4-phenylbutyric acid inhibits the reaction [mono-(2-ethylhexyl)phthalate results in increased expression of PINK1 protein] (PMID 37692514)
- 4-phenylbutyric acid inhibits the reaction [Glucose results in decreased expression of PPARGC1A mRNA] (PMID 28482072)
- 4-phenylbutyric acid inhibits the reaction [Cadmium Chloride results in increased expression of PYCARD mRNA] (PMID 30796460)
- 4-phenylbutyric acid inhibits the reaction [Lipopolysaccharides affects the localization of RELA protein] (PMID 28245985)
- 4-phenylbutyric acid inhibits the reaction [Tunicamycin results in increased expression of SESN2 mRNA] (PMID 32407927)
- 4-phenylbutyric acid inhibits the reaction [Tunicamycin results in increased expression of SESN2 protein] (PMID 32407927)
- 4-phenylbutyric acid inhibits the reaction [arsenite results in increased expression of SLC38A2 mRNA] (PMID 22215663)
- 4-phenylbutyric acid inhibits the reaction [Rotenone results in increased expression of SNCA protein] (PMID 17459145)
- 4-phenylbutyric acid inhibits the reaction [SNCA protein binds to SNCA protein] (PMID 21372141)
- [4-phenylbutyric acid co-treated with Thapsigargin] results in increased expression of SOD1 mRNA (PMID 32578922)
- 4-phenylbutyric acid inhibits the reaction [perfluorooctanoic acid results in increased expression of SOD1 mRNA] (PMID 32578922)
- 4-phenylbutyric acid inhibits the reaction [3-acetyldeoxynivalenol results in increased expression of and results in increased secretion of TNF protein] (PMID 35413383)
- 4-phenylbutyric acid inhibits the reaction [3-acetyldeoxynivalenol results in increased expression of TNF mRNA] (PMID 35413383)
- 4-phenylbutyric acid inhibits the reaction [Bilirubin results in increased expression of TNF mRNA] (PMID 27578021)
- 4-phenylbutyric acid inhibits the reaction [Lipopolysaccharides results in increased expression of TNF protein] (PMID 28245985)
- 4-phenylbutyric acid inhibits the reaction [SR 1078 results in increased expression of TNF protein] (PMID 28698385)
- 2-(2-amino-3-methoxyphenyl)-4H-1-benzopyran-4-one inhibits the reaction [4-phenylbutyric acid inhibits the reaction [4-methyl-2,4-bis(4-hydroxyphenyl)pent-1-ene results in increased expression of XBP1 protein alternative form]] (PMID 33771661)
- 4-phenylbutyric acid inhibits the reaction [3-acetyldeoxynivalenol results in increased expression of XBP1 mRNA] (PMID 35413383)
- 4-phenylbutyric acid inhibits the reaction [4-methyl-2,4-bis(4-hydroxyphenyl)pent-1-ene results in increased expression of XBP1 protein alternative form] (PMID 33771661)
- 4-phenylbutyric acid inhibits the reaction [Bilirubin results in increased expression of XBP1 mRNA] (PMID 27578021)
- 4-phenylbutyric acid inhibits the reaction [Glucosamine results in increased expression of XBP1 protein alternative form] (PMID 30602124)
- 4-phenylbutyric acid inhibits the reaction [Glucosamine results in increased splicing of XBP1 mRNA] (PMID 30602124)
- 4-phenylbutyric acid inhibits the reaction [mono-(2-ethylhexyl)phthalate results in increased expression of XBP1 protein alternative form] (PMID 37692514)
- 4-phenylbutyric acid inhibits the reaction [titanium dioxide results in increased expression of XBP1 protein alternative form] (PMID 31298478)
- 4-phenylbutyric acid inhibits the reaction [titanium dioxide results in increased splicing of XBP1 mRNA] (PMID 31298478)

Effects on cell and tissue processes:
- 4-phenylbutyric acid inhibits the reaction [3-acetyldeoxynivalenol affects adaptive immune response], in Spleen (PMID 35413383)
- 4-phenylbutyric acid inhibits the reaction [3-acetyldeoxynivalenol affects adaptive immune response], in Plasma (PMID 35413383)
- 4-phenylbutyric acid inhibits the reaction [[3-acetyldeoxynivalenol affects adaptive immune response] which results in increased negative regulation of regulatory T cell differentiation], in Spleen, T-Lymphocytes, Regulatory (PMID 35413383)
- 4-phenylbutyric acid inhibits the reaction [[3-acetyldeoxynivalenol affects adaptive immune response] which results in increased negative regulation of T cell proliferation], in Plasma, T-Lymphocytes (PMID 35413383)
- 4-phenylbutyric acid inhibits the reaction [[3-acetyldeoxynivalenol affects adaptive immune response] which results in increased negative regulation of T cell proliferation], in Spleen, T-Lymphocytes (PMID 35413383)
- 4-phenylbutyric acid inhibits the reaction [[3-acetyldeoxynivalenol affects adaptive immune response] which results in increased negative regulation of T-helper cell differentiation], in Plasma, T-Lymphocytes, Helper-Inducer (PMID 35413383)
- 4-phenylbutyric acid inhibits the reaction [Ficusin results in increased apoptotic process], in Liver (PMID 39299507)
- 4-phenylbutyric acid inhibits the reaction [Lipopolysaccharides results in increased autophagy], in Lung (PMID 28245985)
- 4-phenylbutyric acid inhibits the reaction [[Sunitinib affects cellular calcium ion homeostasis] which results in increased abundance of Calcium], in Hepatocytes, Cell Line, Transformed, Intracellular Space (PMID 39613054)
- 4-phenylbutyric acid inhibits the reaction [Busulfan results in decreased cellular metabolic process], in Sertoli Cells, Cell Line (PMID 35533795)
- 4-phenylbutyric acid inhibits the reaction [Sunitinib results in decreased cellular metabolic process], in Hepatocytes, Cell Line, Transformed (PMID 39613054)
- 4-phenylbutyric acid results in decreased cellular response to unfolded protein, in Embryo, Mammalian, Fibroblasts, Cells, Cultured (PMID 27638049)
- 4-phenylbutyric acid inhibits the reaction [[triptolide affects cholesterol metabolic process] which results in increased abundance of Cholesterol], in Serum (PMID 36520315)
- 4-phenylbutyric acid inhibits the reaction [Mercuric Chloride results in decreased creatinine metabolic process], in Serum (PMID 32879258)
- 4-phenylbutyric acid inhibits the reaction [[Mercuric Chloride results in decreased creatinine metabolic process] which results in increased abundance of Creatinine], in Serum (PMID 32879258)
- 4-phenylbutyric acid inhibits the reaction [anandamide results in increased cysteine-type endopeptidase activity], in Keratinocytes, Cell Line, Tumor (PMID 26513129)
- 4-phenylbutyric acid inhibits the reaction [[3-acetyldeoxynivalenol affects innate immune response] which results in decreased dendritic cell proliferation], in Spleen, Dendritic Cells (PMID 35413383)
- 4-phenylbutyric acid inhibits the reaction [Glucosamine affects glucose homeostasis], in Plasma (PMID 30602124)
- 4-phenylbutyric acid inhibits the reaction [[titanium dioxide results in decreased glutathione biosynthetic process] which results in decreased abundance of Glutathione], in Serum (PMID 31298478)
- 4-phenylbutyric acid inhibits the reaction [[titanium dioxide results in decreased glutathione biosynthetic process] which results in decreased abundance of Glutathione], in Liver (PMID 31298478)
- 4-phenylbutyric acid inhibits the reaction [[titanium dioxide results in decreased glutathione biosynthetic process] which results in decreased abundance of Glutathione], in NIH 3T3 Cells (PMID 31298478)
- 4-phenylbutyric acid inhibits the reaction [3-acetyldeoxynivalenol affects innate immune response], in Spleen (PMID 35413383)
- 4-phenylbutyric acid inhibits the reaction [3-acetyldeoxynivalenol affects innate immune response], in Plasma (PMID 35413383)
- 4-phenylbutyric acid inhibits the reaction [[3-acetyldeoxynivalenol affects innate immune response] which results in increased negative regulation of cell population proliferation], in Plasma, Macrophages (PMID 35413383)
- 4-phenylbutyric acid inhibits the reaction [[3-acetyldeoxynivalenol affects innate immune response] which results in increased positive regulation of cell population proliferation], in Plasma, Neutrophils (PMID 35413383)
- 4-phenylbutyric acid inhibits the reaction [[3-acetyldeoxynivalenol affects innate immune response] which results in increased positive regulation of cell population proliferation], in Spleen, Neutrophils (PMID 35413383)
- 4-phenylbutyric acid inhibits the reaction [Lipopolysaccharides results in increased leukocyte migration involved in inflammatory response], in Pulmonary Alveoli (PMID 28245985)
- 4-phenylbutyric acid inhibits the reaction [SR 1078 results in increased leukocyte migration involved in inflammatory response], in Adipose Tissue (PMID 28698385)
- 4-phenylbutyric acid inhibits the reaction [[titanium dioxide results in increased lipid catabolic process] which results in increased abundance of Malondialdehyde], in Serum (PMID 31298478)
- 4-phenylbutyric acid inhibits the reaction [[titanium dioxide results in increased lipid catabolic process] which results in increased abundance of Malondialdehyde], in Liver (PMID 31298478)
- 4-phenylbutyric acid inhibits the reaction [[titanium dioxide results in increased lipid catabolic process] which results in increased abundance of Malondialdehyde], in NIH 3T3 Cells (PMID 31298478)
- 4-phenylbutyric acid inhibits the reaction [triptolide results in increased lipid droplet formation], in Liver (PMID 36520315)
- 4-phenylbutyric acid inhibits the reaction [[Ficusin results in increased lipid oxidation] which results in increased abundance of Malondialdehyde], in Liver (PMID 39299507)
- 4-phenylbutyric acid inhibits the reaction [Tunicamycin results in increased lipid oxidation], in Liver (PMID 32407927)
- 4-phenylbutyric acid inhibits the reaction [[Tunicamycin results in increased lipid oxidation] which results in increased abundance of 4-hydroxy-2-nonenal], in Liver (PMID 32407927)
- 4-phenylbutyric acid results in increased negative regulation of B cell proliferation, in Plasma, B-Lymphocytes (PMID 35413383)
- 4-phenylbutyric acid inhibits the reaction [3-acetyldeoxynivalenol results in increased negative regulation of organ growth], in Spleen (PMID 35413383)
- 4-phenylbutyric acid inhibits the reaction [Arecoline results in increased positive regulation of apoptotic process], in Brain, Hippocampus, Neurons, Cell Line (PMID 38450909)
- 4-phenylbutyric acid inhibits the reaction [Cadmium Chloride results in increased positive regulation of apoptotic process], in Testis, Spermatogonia, Epithelial Cells, Cell Line, Transformed (PMID 38242296)
- 4-phenylbutyric acid inhibits the reaction [dibromoacetonitrile results in increased positive regulation of apoptotic process], in Hippocampus, Neurons, Cell Line (PMID 38065397)
- 4-phenylbutyric acid inhibits the reaction [Mercuric Chloride results in increased positive regulation of apoptotic process], in Kidney Tubules, Epithelial Cells (PMID 32879258)
- 4-phenylbutyric acid promotes the reaction [Dibutyl Phthalate results in increased positive regulation of apoptotic process], in Spermatocytes, Cell Line (PMID 26804720)
- 4-phenylbutyric acid inhibits the reaction [dibromoacetonitrile results in increased positive regulation of autophagy], in Hippocampus, Neurons, Cell Line (PMID 38065397)
- 4-phenylbutyric acid inhibits the reaction [Dibutyl Phthalate results in increased positive regulation of autophagy], in Spermatocytes, Cell Line (PMID 26804720)
- 4-phenylbutyric acid inhibits the reaction [Bilirubin results in increased positive regulation of cell death], in Neural Stem Cells, Cell Line, Tumor (PMID 27578021)
- 4-phenylbutyric acid inhibits the reaction [Tunicamycin results in increased positive regulation of endoplasmic reticulum unfolded protein response], in Liver (PMID 32407927)
- 4-phenylbutyric acid inhibits the reaction [Arsenic Trioxide results in increased positive regulation of PERK-mediated unfolded protein response], in Embryo, Mammalian, Fibroblasts, Cells, Cultured (PMID 27638049)
- 4-phenylbutyric acid inhibits the reaction [mono-(2-ethylhexyl)phthalate results in increased positive regulation of pyroptosis], in Testis, Germ Cells, Spermatogonia, Spermatocytes, Cell Line (PMID 37692514)
- 4-phenylbutyric acid inhibits the reaction [dibromoacetonitrile results in increased positive regulation of reactive oxygen species biosynthetic process], in Hippocampus, Neurons, Cell Line (PMID 38065397)
- 4-phenylbutyric acid inhibits the reaction [3-acetyldeoxynivalenol results in increased positive regulation of response to endoplasmic reticulum stress], in Spleen (PMID 35413383)
- 4-phenylbutyric acid inhibits the reaction [Mercuric Chloride results in increased positive regulation of response to endoplasmic reticulum stress], in Kidney Tubules (PMID 32879258)
- 4-phenylbutyric acid results in increased positive regulation of T cell proliferation, in Plasma, T-Lymphocytes (PMID 35413383)
- 4-phenylbutyric acid inhibits the reaction [[Ficusin results in increased reactive oxygen species metabolic process] which results in increased abundance of Reactive Oxygen Species], in Mitochondria, Liver (PMID 39299507)
- 4-phenylbutyric acid inhibits the reaction [Sunitinib affects regulation of mitochondrial membrane potential], in Hepatocytes, Cell Line, Transformed, Mitochondria (PMID 39613054)
- 4-phenylbutyric acid inhibits the reaction [Dibutyl Phthalate results in increased response to endoplasmic reticulum stress], in Spermatocytes, Cell Line (PMID 26804720)
- 4-phenylbutyric acid results in decreased response to endoplasmic reticulum stress, in Spermatocytes, Cell Line (PMID 26804720)
- 4-phenylbutyric acid inhibits the reaction [Ficusin results in decreased superoxide dismutase activity], in Liver (PMID 39299507)
- 4-phenylbutyric acid inhibits the reaction [[triptolide affects triglyceride metabolic process] which results in increased abundance of Triglycerides], in Serum (PMID 36520315)
- 4-phenylbutyric acid inhibits the reaction [Mercuric Chloride results in decreased urate metabolic process], in Serum (PMID 32879258)
- 4-phenylbutyric acid inhibits the reaction [[Mercuric Chloride results in decreased urate metabolic process] which results in increased abundance of Urea], in Serum (PMID 32879258)
